MNXR120709: acyl-[acyl-carrier-protein] 4-desaturase

Reaction: a (4Z,9Z)-octadec-4,9-dienoyl-[acp] (MNXM166747) + 2 an oxidized ferredoxin [iron-sulfur] cluster (MNXM178) + 2 H2O (WATER) = 2 a reduced ferredoxin [iron-sulfur] cluster (MNXM169) + 2 H(+) (MNXM1) + O-(S-(9Z)-octadecenoylpantetheine-4'-phosphoryl)-L-serine residue (MNXM728702) + O2 (MNXM735438)
Mass and charge balanced.
Compounds:
- a (4Z,9Z)-octadec-4,9-dienoyl-[acp] (MNXM166747; metacycM:4Z-9Z-Octadec-4-9-dienoyl-acp), C32H55N3O9PS*2, charge -1, SMILES [*]N[C@@H](COP(=O)([O-])OCC(C)(C)[C@@H](O)C(=O)NCCC(=O)NCCSC(=O)CC/C=C\CCC/C=C\CCCCCCCC)C([*])=O
- an oxidized ferredoxin [iron-sulfur] cluster (MNXM178; metacycM:Oxidized-ferredoxins), Fe2S2*8, charge 2, SMILES [*][*][Fe+3]1([*][*])[S-2][Fe+3]([*][*])([*][*])[S-2]1
- H2O (WATER; mnx:WATER), H2O, charge 0, SMILES [H]O[H]
- a reduced ferredoxin [iron-sulfur] cluster (MNXM169; metacycM:Reduced-ferredoxins), Fe2S2*8, charge 1, SMILES [*][*][Fe+2]1([*][*])[S-2][Fe+3]([*][*])([*][*])[S-2]1
- H(+) (MNXM1; mnx:PROTON), H, charge 1, SMILES [H+]
- O-(S-(9Z)-octadecenoylpantetheine-4'-phosphoryl)-L-serine residue (MNXM728702; chebi:78783), C32H57N3O9PS*2, charge -1, SMILES [*]N[C@@H](COP(=O)([O-])OCC(C)(C)[C@@H](O)C(=O)NCCC(=O)NCCSC(=O)CCCCCCC/C=C\CCCCCCCC)C([*])=O
- O2 (MNXM735438; chebi:15379), O2, charge 0, SMILES O=O
EC numbers: 1.14.19.11 (acyl-[acyl-carrier-protein] 4-desaturase)

The same reaction in each source database:
- MetaCyc RXN-17167: an oleoyl-[acp] + 2 a reduced ferredoxin [iron-sulfur] cluster + dioxygen + 2 H+ = a (4Z,9Z)-octadec-4,9-dienoyl-[acp] + 2 an oxidized ferredoxin [iron-sulfur] cluster + 2 H2O
